Pathway: CTP biosynthesis via de novo pathway
Organism: Clostridium tetani (strain Massachusetts / E88)

Class: Pyrimidine metabolism

Sub-pathway: UDP from UMP (UMPK route)
Step 1 of 1: Uridylate kinase, gene pyrH (CTC_01263), UniProt Q895L0, EC 2.7.4.22
  UMP + ATP = UDP + ADP [RHEA:24400]
  Regulation: Allosterically activated by GTP. Inhibited by UTP.
  Location: Cytoplasm
  Function: Catalyzes the reversible phosphorylation of UMP to UDP.
  Evidence for the pathway: by sequence model
